Caption: How type-A GABA receptors may function as an electrochemical vulnerability to cancer cells. (A) In an embryonic cell, the GABAA receptor upon binding of GABA moves chloride anions out of the cell and is depolarizing (top), while in a mature neuron, GABAA receptors move chloride anions into the cell upon binding of GABA and is hyperpolarizing (bottom). (B) In cancer cells, the direction of ion flow is out of the cell, like that of the embryonic receptor. (C) Anion flow is enhanced upon binding of a benzodiazepine, a positive allosteric modulator of the GABAA receptor. Within minutes of benzodiazepine binding to the GABAA receptor, the significant efflux of chloride anions depolarizes the mitochondrial transmembrane as well causes their fission. In addition, there is enhanced expression of the oncogene TP53. (D) The intrinsic (mitochondrial) apoptotic pathway is activated, including an enhanced expression and localization of the BCL2 Associated Agonist of Cell Death (BAD) protein. There are also significant morphological changes in the cancer cells, including DNA duplication, as illustrated. Created with BioRender.com.
Paper: Ligand-Gated Ion Channels as Targets for Treatment and Management of Cancers. Rohan Rao, et al. Front Physiol. 2022;13:839437. PMC8957973, F4
Pathway figure: Ligand-Gated Ion Channels as Targets for Treatment and Management of Cancers
